Reaction: D-alanine + 2-Oxo acid = pyruvate + a D-alpha-amino acid
Not balanced or not checked.
Compounds:
- D-alanine (MNXM1105731; chebi:57416), C3H7NO2, charge 0, SMILES C[C@@H]([NH3+])C(=O)[O-]
- 2-Oxo acid (MNXM730326; seedM:cpd11625), C2O3*, charge -1, SMILES [*]C(=O)C(=O)[O-]
- pyruvate (MNXM23; chebi:15361), C3H3O3, charge -1, SMILES CC(=O)C(=O)[O-]
- a D-alpha-amino acid (MNXM774; chebi:59871), C2H4NO2*, charge 0, SMILES [*][C@@H]([NH3+])C(=O)[O-]

The same reaction in each source database:
- ModelSEED: Pyruvate + D-Amino acid = D-Alanine + 2-Oxo acid

Names: D-alanine:2-oxo acid aminotransferase; D-Amino acid:pyruvate aminotransferase; R01344; D-amino-acid transaminase
EC numbers: 2.6.1.21 (D-amino-acid transaminase)
Source identifiers: ModelSEED rxn05982
MetaNetX MNXR147258
